glucan 1,4-alpha-maltohydrolase (EC 3.2.1.133): catalytic mechanism

Alpha-amylases, which belong to glycoside hydrolase family 13, are 1,4-alpha-D-glucan glucanohydrolases, which degrade both the branched and unbranched forms of starch by cleaving the internal alpha-1,4 bonds connecting the glucose monomers. The products of these reactions are maltose and maltotriose, which are further degraded to glucose by maltases. One atom of calcium is required to bind to each protein molecule to allow it to function, but excess calcium can inhibit activity by binding to amino acids that are required for the catalytic activity of the enzyme.
Reference protein: Maltogenic alpha-amylase, amyM (P19531) of Geobacillus stearothermophilus (Bacillus stearothermophilus)
Reaction: water (CHEBI:15377) + alpha-maltotetraose (CHEBI:61988) => alpha-maltose (CHEBI:18167) + alpha-maltose (CHEBI:18167)

Mechanism proposal 1 (rating 3 of 3): This enzyme catalyses glycoside hydrolysis with net retention of anomeric configuration by a double-displacement mechanism. In this mechanism, Asp228 initiates a nucleophilic attack on the anomeric carbon, displacing one of the products with concomitant deprotonation of Glu256. Glu256 then abstracts a proton from the catalytic water molecule, which in turn attacks the anomeric carbon, displacing Asp228.
Step 1. 
References: X-ray structure of Novamyl, the five-domain "maltogenic" alpha-amylase from Bacillus stearothermophilus: maltose and acarbose complexes at 1.7A resolution. (PMID:10387084); Roles of catalytic residues in -amylases as evidenced by the structures of the product-complexed mutants of a maltotetraose-forming amylase (PMID:10556241); doi:10.1021/bi0102050; Engineering of cyclodextrin glycosyltransferase reaction and product specificity. (PMID:11150613); Crystal structure of a maltotetraose-formingexo-amylase from Pseudomonas stutzeri (PMID:9126844); Crystal structures of a mutant maltotetraose-forming exo-amylase cocrystallized with maltopentaose 1 1Edited by R. Huber (PMID:9281429); Crystallization and Structural Analysis of Intact Maltotetraose-forming Exo-amylase from Pseudomonas stutzeri (PMID:11272837)

Catalytic residues:
- Asp261 (Asp228 in PDB 1qho chain A, CATH 3.20.20.80): covalent catalysis
- Glu289 (Glu256 in PDB 1qho chain A, CATH 3.20.20.80): proton shuttle (general acid/base)
- Asp362 (Asp329 in PDB 1qho chain A, CATH 3.20.20.80): transition state stabiliser
